Sphingolipid metabolic pathways according to Merrill , and Maceyka and Spiegel
Sphingolipid Profiling Reveals Different Extent of Ceramide Accumulation in Bovine Retroperitoneal and Subcutaneous Adipose Tissues. Yue Hei Leung, et al. Metabolites. 2020 Nov;10(11):473. PMC7699355, F1

Sphingolipid metabolic pathways according to Merrill [], and Maceyka and Spiegel []. The de novo synthesis pathway (red) begins with the condensation of serine and palmitoyl coenzyme A (CoA) to form ceramide through a series of reactions including the conversion of 3-ketosphinganine, sphinganine, and dihydroceramide. Ceramide can be modified into sphingomyelin via the sphingomyelinase pathway (blue) or into glycosphingolipid, sphingosine, and ceramide-1-phosphate via the salvage pathway (green). Double arrows indicate reversible reactions.
